Relations of Homo sapiens NEK10 in Comparative Toxicogenomics Database, through Pathway Commons

NEK10 is affected by N(alpha)-methyl-L-tryptophan [PMID 31054353]; aflatoxin B1 [PMID 27153756, 30157460]; benzo[a]pyrene [PMID 22316170, 27901495]; bisphenol A [PMID 22574217, 25181051, 31601247]; copper(II) sulfate [PMID 19549813]; fulvestrant [PMID 31601247]; gallic acid [PMID 34408198]; gold molecular entity [PMID 34973136]; malathion [PMID 37047231]; polychlorobiphenyl [PMID 21334430]; propanal [PMID 26079696]; valproic acid [PMID 29154799].